Oca2 (MGI:MGI:97454)
Organism: Mus musculus
Type: Gene Ontology causal activity model

Annotated activities:
- Oca2 acts causally upstream of or within cell population proliferation (acts on population of epidermal melanocyte) [PMID 9548375]
- Oca2 acts causally upstream of or within developmental pigmentation [PMID 11756244]
- Oca2 acts causally upstream of or within melanocyte differentiation [PMID 2379821]
- Oca2 acts causally upstream of or within melanin biosynthetic process [PMID 9548375]
- Oca2 acts causally upstream of or within pigmentation [PMID 2379821]
- Oca2 acts causally upstream of or within spermatid development [PMID 7317942]